MNXR107901: D-arabinonate hydro-lyase

Reaction: D-arabinonate = 2-dehydro-3-deoxy-D-arabinonate + H2O
Mass and charge balanced.
Compounds:
- D-arabinonate (MNXM2654; chebi:16157), C5H9O6, charge -1, SMILES O=C([O-])[C@@H](O)[C@H](O)[C@H](O)CO
- 2-dehydro-3-deoxy-D-arabinonate (MNXM727325; chebi:16699), C5H7O5, charge -1, SMILES O=C([O-])C(=O)C[C@H](O)CO
- H2O (WATER; mnx:WATER), H2O, charge 0, SMILES [H]O[H]
EC numbers: 4.2.1.5 (arabinonate dehydratase); 4.2.1.68 (L-fuconate dehydratase)

The same reaction in each source database:
- KEGG R03032 (D-arabinonate hydro-lyase): D-Arabinonate <=> 2-Dehydro-3-deoxy-D-xylonate + H2O
- MetaCyc ARABINONATE-DEHYDRATASE-RXN: D-arabinonate => H2O + 2-dehydro-3-deoxy-D-pentonate
- Rhea 21836: D-arabinonate = 2-dehydro-3-deoxy-D-arabinonate + H2O
- SABIO-RK 2881: D-Arabinonate = H2O + 2-Dehydro-3-deoxy-D-arabinonate
- ModelSEED rxn02172 (D-Arabinonate hydro-lyase; R03032): D-Arabinonate = H2O + 2-Dehydro-3-deoxy-D-xylonate
- ModelSEED rxn19174 (D-arabinonate hydro-lyase; ARABINONATE-DEHYDRATASE-RXN.c; D-arabinonate hydro-lyase (2-dehydro-3-deoxy-D-arabinonate-forming); arabinonate dehydratase): D-Arabinonate = H2O + 2-Dehydro-3-deoxy-L-pentonate
